Srgn: innate immunity interactions
Curated in InnateDB. Organism: Mus musculus.

- Stat4 interacts with Srgn (transcriptional regulation; Srgn dna). chromatin immunoprecipitation array, CD4-positive helper T cell, PMID 19710469